Lipoprotein biosynthesis (signal peptide cleavage) in Leptospira biflexa serovar Patoc (strain Patoc 1 / Ames)

Class: Protein modification

Member: Lipoprotein signal peptidase, gene lspA (LBF_1697), UniProt B0S977, EC 3.4.23.36
  Release of signal peptides from bacterial membrane prolipoproteins. Hydrolyzes -Xaa-Yaa-Zaa-|-(S,diacylglyceryl)Cys-, in which Xaa is hydrophobic (preferably Leu), and Yaa (Ala or Ser) and Zaa (Gly or Ala) have small, neutral side chains.
  Location: Cell inner membrane; Multi-pass membrane protein
  Evidence for the pathway: by sequence model
